Organism: Paenarthrobacter aurescens (strain TC1)

Sub-pathway: L-tryptophan from chorismate
Step 2 of 5: Anthranilate phosphoribosyltransferase, gene trpD (AAur_2206), UniProt A1R6T5, EC 2.4.2.18
  N-(5-phospho-beta-D-ribosyl)anthranilate + diphosphate = 5-phospho-alpha-D-ribose 1-diphosphate + anthranilate [RHEA:11768]
  Cofactors: Mg(2+)
  Function: Catalyzes the transfer of the phosphoribosyl group of 5-phosphorylribose-1-pyrophosphate (PRPP) to anthranilate to yield N-(5'-phosphoribosyl)-anthranilate (PRA).
  Evidence for the pathway: by sequence model
Step 4 of 5: Indole-3-glycerol phosphate synthase, gene trpC (AAur_1838), UniProt A1R5S7, EC 4.1.1.48
  1-(2-carboxyphenylamino)-1-deoxy-D-ribulose 5-phosphate + H(+) = (1S,2R)-1-C-(indol-3-yl)glycerol 3-phosphate + CO2 + H2O [RHEA:23476]
  Evidence for the pathway: by sequence model

Pathway: L-tryptophan biosynthesis (amino-acid biosynthesis) in Paenarthrobacter aurescens (strain TC1).
